IL15RA (interleukin 15 receptor, alpha)
Signalling relations curated in SPIKE. Organism: Homo sapiens.

- Member of: Cytokine receptors (family)
- Interacts with: IL15 (Y2H) [PMID 17145710]; TRAF2 (IP) [PMID 16713569]